YPS5 (SGD:S000003228)
Organism: Saccharomyces cerevisiae S288C
Type: Gene Ontology causal activity model

Annotated activities:
- YPS5 has aspartic-type endopeptidase activity [sequence similarity: PMID 10191273]
- YPS5 has no recorded biological process [no data found: GO_REF:0000015]
Other statements:
- YPS5 has no recorded location [no data found: GO_REF:0000015]